Coumeroic acid (cpd09221) in ModelSEED biochemistry

formula C17H12N2O7, charge -2, mass 356.0; SMILES Cc1c(C(=O)[O-])c[nH]c1C(=O)Nc1c([O-])c2ccc(O)c(C)c2oc1=O; InChIKey DBCRBUVJYHSJEQ-UHFFFAOYSA-L

KEGG C12478

Formed in:
- ATP + 3-Amino-4,7-dihydroxy-8-methylcoumarin + 3-Methylpyrrole-2,4-dicarboxylic acid <=> PPi + AMP + Coumeroic acid (rxn04592)
Consumed in:
- ATP + 3-Amino-4,7-dihydroxy-8-methylcoumarin + Coumeroic acid <=> PPi + AMP + Coumermic acid (rxn04593)